Organism: Oceanobacillus iheyensis HTE831
Source: RegPrecise 3
Regulator type: Transcription factor
Regulation mode: repressor
Size: 8 genes in 4 operons
Method: comparative genomics reconstruction; positions are relative to the first gene's start codon

Regulated operons:
Operon qoxA-qoxB-qoxC-qoxD
  Site: TTTGTGAAGCATTTCTCAAA at -123 (score 5.4)
  qoxA (OB2253): Cytochrome aa3-600 quinol oxidase (subunit II) (EC 1.9.3.-)
  qoxB (OB2254): Cytochrome aa3-600 quinol oxidase (subunit I) (EC 1.9.3.-)
  qoxC (OB2255): Cytochrome aa3-600 quinol oxidase (subunit III) (EC 1.9.3.-)
  qoxD (OB2256): Cytochrome aa3-600 quinol oxidase (subunit IV) (EC 1.9.3.-)
Operon ldh
  Site: TTTGTGAAATATTTCACAAT at -68 (score 6.5)
  ldh (OB3279): L-lactate dehydrogenase (EC 1.1.1.27)
Operon coxA-coxB
  Site: TTTGTGCATAATTGAACAAA at -254 (score 5.7)
  coxA (OB1745): Cytochrome c oxidase (B(O/a)3-type) chain II (EC 1.9.3.1)
  coxB (OB1746): Cytochrome c oxidase (B(O/a)3-type) chain I (EC 1.9.3.1)
Operon noxE
  Sites: ATTGTGAAAAACTGAACAAT at -111 (score 5.7); ATTGTGAAATGCTGAACAAA at -44 (score 5.7)
  noxE (OB3312): NADH oxidase (EC 1.6.99.3)

Regulon: Rex regulon
Biological process: Energy metabolism
Effector: NADH
Regulator family: Rex
Regulator locus tag: OB0652
Regulog: Rex - Bacillales
